Organism: Pseudomonas aeruginosa PAO1
Location: Cytoplasmic
General function: regulation of transcription, DNA-templated
Specific function: DNA binding

Protein: probable transcriptional regulator (PA4341)